dTDP-alpha-D-ravidosamine and dTDP-4-acetyl-alpha-D-ravidosamine biosynthesis (MetaCyc pathway; reactions matched in BKMS-react)

- glucose-1-phosphate thymidylyltransferase (EC 2.7.7.24) [Escherichia coli K-12 rfbA, rffH; Bacillus subtilis subsp. subtilis str. 168 rmlA]; UTP-monosaccharide-1-phosphate uridylyltransferase (EC 2.7.7.64) [Arabidopsis thaliana USP]; UTP-glucose-1-phosphate uridylyltransferase (EC 2.7.7.9) [Homo sapiens UGP2; Mus musculus Ugp2; Saccharomyces cerevisiae S288C UGP1, YHL012W; Escherichia coli K-12 galF, galU; Arabidopsis thaliana GLCNAC1PUT2, UGP1, UGP2, UGP3; Bacillus subtilis subsp. subtilis str. 168 gtaB, yngB, ytdA]: dTTP + alpha-D-glucose 1-phosphate = diphosphate + dTDP-alpha-D-glucose
   note: natural substrates
   ids: KEGG R02328; MetaCyc DTDPGLUCOSEPP-RXN; SABIO-RK 2281,8935; BRENDA BR47871,BS426212
- dTDP-3-amino-3,6-dideoxy-alpha-D-galactopyranose N,N-dimethyltransferase (EC 2.1.1.236): 2 S-adenosyl-L-methionine + dTDP-3-amino-3,6-dideoxy-alpha-D-galactopyranose = 2 S-adenosyl-L-homocysteine + dTDP-3-dimethylamino-3,6-dideoxy-alpha-D-galactopyranose
   note: natural substrates
   ids: MetaCyc RXN-12773; BRENDA BR49872
- dTDP-3-amino-3,6-dideoxy-alpha-D-galactopyranose transaminase (EC 2.6.1.90): dTDP-3-amino-3,6-dideoxy-alpha-D-galactopyranose + 2-oxoglutarate = dTDP-3-dehydro-6-deoxy-alpha-D-galactopyranose + L-glutamate
   note: natural substrates
   ids: MetaCyc RXN-12811; BRENDA BR49900
- TDP-4-oxo-6-deoxy-alpha-D-glucose-3,4-oxoisomerase (dTDP-3-dehydro-6-deoxy-alpha-D-galactopyranose-forming) (EC 5.3.2.3): dTDP-4-dehydro-6-deoxy-alpha-D-glucopyranose = dTDP-3-dehydro-6-deoxy-alpha-D-galactopyranose
   note: natural substrates
   ids: MetaCyc RXN-12839; BRENDA BR49956
-  (EC 2.3.1): dTDP-alpha-D-ravidosamine + acetyl-CoA = dTDP-4-acetyl-alpha-D-ravidosamine + coenzyme A
   note: natural substrates
   ids: MetaCyc RXN-16841
- dTDP-glucose 4,6-dehydratase (EC 4.2.1.46) [Escherichia coli K-12 rfbB, rffG; Bacillus subtilis subsp. subtilis str. 168 rfbB]; UDP-glucose 4,6-dehydratase (EC 4.2.1.76) [Homo sapiens TGDS; Mus musculus Tgds; Arabidopsis thaliana RHM1, RHM2, RHM3]: dTDP-alpha-D-glucose = dTDP-4-dehydro-6-deoxy-alpha-D-glucose + H2O
   note: natural substrates
   ids: KEGG R06513; MetaCyc DTDPGLUCDEHYDRAT-RXN; SABIO-RK 2648,8948; BRENDA BR425
Gene names in square brackets are Swiss-Prot proteins with that EC number.